Glycerophospholipid metabolism in Escherichia coli (strain UTI89 / UPEC)

Class: Membrane lipid metabolism

Member: Glycerol-3-phosphate dehydrogenase [NAD(P)+], gene gpsA (UTI89_C4149), UniProt Q1R4Y7, EC 1.1.1.94
  dihydroxyacetone phosphate + NADH + H(+) => sn-glycerol 3-phosphate + NAD(+) [RHEA:11092]
  dihydroxyacetone phosphate + NADPH + H(+) => sn-glycerol 3-phosphate + NADP(+) [RHEA:11096]
  Location: Cytoplasm
  Function: Catalyzes the reduction of the glycolytic intermediate dihydroxyacetone phosphate (DHAP) to sn-glycerol 3-phosphate (G3P), the key precursor for phospholipid synthesis.
  Evidence for the pathway: by sequence model
